Source: MetaCyc pathway diagram

Processes:
1. H2O + a chitodextrin => N,N',N''-triacetylchitotriose + N,N'-diacetylchitobiose
   catalysed by: endoI [outer membrane-bounded periplasmic space]
2. N,N',N''-triacetylchitotriose + H2O => N,N'-diacetylchitobiose + N-acetyl-D-glucosamine
   catalysed by: ExoI [outer membrane-bounded periplasmic space] (inhibited by Hg2+ [outer membrane-bounded periplasmic space])
3. H2O + N,N'-diacetylchitobiose => 2 N-acetyl-D-glucosamine
   catalysed by: Chb [cell outer membrane]
4. chitin [outer membrane-bounded periplasmic space] + H2O [outer membrane-bounded periplasmic space] => 2 a chitodextrin [outer membrane-bounded periplasmic space]
   catalysed by: endochitinase; chitinase C2 (inhibited by allosamidin); ChiA [extracellular region]; ChiA; ChiC (inhibited by allosamidin); acidic endochitinase [extracellular region]
5. a chitodextrin [extracellular region] => a chitodextrin [outer membrane-bounded periplasmic space]
   catalysed by: ChiP

The pathway described above is: chitin degradation II (Vibrio)

Identifier: PWY-6902
